MetaCyc pathway: superpathway of unsaturated fatty acids biosynthesis (E. coli)

25 reactions in ModelSEED biochemistry, ordered through shared intermediates.

1. rxn19686 | beta-hydroxydecanoyl thioester dehydrase | (R)-3-Hydroxydecanoyl-[acyl-carrier protein] <=> H2O + Trans-D2-decenoyl-ACPs | EC 4.2.1.60
2. rxn18982 | beta-hydroxydecanoyl thioester dehydrase | Trans-D2-decenoyl-ACPs <=> Cis-delta-3-decenoyl-ACPs | EC 5.3.3.14
3. rxn26005 | RXN0-2141.c | H+ + Malonyl-acyl-carrierprotein- + Cis-delta-3-decenoyl-ACPs <=> CO2 + ACP + a 3-oxo-cis-delta5-dodecenoyl-[acp]
4. rxn26006 | RXN0-2142.c | NADPH + a 3-oxo-cis-delta5-dodecenoyl-[acp] <=> NADP + a 3-hydroxy cis delta5-dodecenoyl-[acp] | EC 1.1.1.100
5. rxn26007 | RXN0-2144.c | a 3-hydroxy cis delta5-dodecenoyl-[acp] <=> H2O + H+ + Trans-D3-cis-D5-dodecenoyl-ACPs | EC 4.2.1.59
6. rxn26008 | RXN0-2145.c | NADPH + Trans-D3-cis-D5-dodecenoyl-ACPs <=> NADP + H+ + Cis-Delta5-dodecenoyl-ACPs | EC 1.3.1.10
7. rxn21008 | RXN-10654.c | 2 H+ + Malonyl-acyl-carrierprotein- + Cis-Delta5-dodecenoyl-ACPs <=> CO2 + ACP + 3-oxo-cis-D7-tetradecenoyl-ACPs | EC 2.3.1.41
8. rxn21009 | RXN-10655.c | NADPH + 3-oxo-cis-D7-tetradecenoyl-ACPs <=> NADP + H+ + 3-hydroxy-cis-D7-tetraecenoyl-ACPs | EC 1.1.1.100
9. rxn21010 | RXN-10656.c | 3-hydroxy-cis-D7-tetraecenoyl-ACPs <=> H2O + Trans-D3-cis-D7-tetradecenoyl-ACPs | EC 4.2.1.59
10. rxn21011 | RXN-10657.c | NADPH + H+ + Trans-D3-cis-D7-tetradecenoyl-ACPs <=> NADP + Cis-Delta7-tetradecenoyl-ACPs | EC 1.3.1.10
11. rxn21012 | RXN-10658.c | 2 H+ + Malonyl-acyl-carrierprotein- + Cis-Delta7-tetradecenoyl-ACPs <=> CO2 + ACP + 3-oxo-cis-D9-hexadecenoyl-ACPs | EC 2.3.1.41
12. rxn21013 | RXN-10659.c | NADPH + 3-oxo-cis-D9-hexadecenoyl-ACPs <=> NADP + 3-hydroxy-cis-D9-hexaecenoyl-ACPs | EC 1.1.1.100
13. rxn21014 | RXN-10660.c | 3-hydroxy-cis-D9-hexaecenoyl-ACPs <=> H2O + Trans-D3-cis-D9-hexadecenoyl-ACPs | EC 4.2.1.59
14. rxn21015 | RXN-10661.c | NADPH + 3 H+ + Trans-D3-cis-D9-hexadecenoyl-ACPs <=> NADP + Palmitoleoyl-ACPs | EC 1.3.1.10
15. rxn17469 | FabF | Malonyl-acyl-carrierprotein- + Palmitoleoyl-ACPs <=> CO2 + ACP + 3-oxo-cis-vaccenoyl-ACPs | EC 2.3.1.179
16. rxn25661 | 3-oxo-cis-vaccenoyl-[acyl-carrier protein] reductase | NADP + R-3-hydroxy-cis-vaccenoyl-ACPs <=> NADPH + H+ + 3-oxo-cis-vaccenoyl-ACPs | EC 1.1.1.100
17. rxn25662 | 3-hydroxy-cis-vaccenoyl-[acyl-carrier protein] dehydratase | R-3-hydroxy-cis-vaccenoyl-ACPs <=> H2O + a cis-vaccen-2-enoyl-[acp] | EC 4.2.1.61
18. rxn25663 | RXN-9558.c | NADPH + H+ + a cis-vaccen-2-enoyl-[acp] <=> NADP + Cis-vaccenoyl-ACPs
19. rxn25660 | RXN-9555.c | H2O + Cis-vaccenoyl-ACPs <=> H+ + ACP + (Z)-11-octadecenoic acid | EC 3.1.2.14
20. rxn25653 | RXN-9550.c | H2O + Palmitoleoyl-ACPs <=> H+ + Palmitoleic acid + ACP | EC 3.1.2.14
21. rxn37651 | 1.3.1.9-RXN.c.araexp.Cis-vaccenoyl-ACPs_cis-vaccen-2-enoyl-ACPs | NAD + Cis-vaccenoyl-ACPs <=> NADH + H+ + a cis-vaccen-2-enoyl-[acp] | EC 1.3.1.9
22. rxn41055 | unnamed reaction | H+ + 3-hydroxy-cis-D7-tetraecenoyl-ACPs <=> H2O + Trans-D2-cis-D7-tetradecenoyl-ACPs
23. rxn44401 | unnamed reaction | NAD + Palmitoleoyl-ACPs <=> NADH + 3 H+ + Trans-D3-cis-D9-hexadecenoyl-ACPs
24. rxn46627 | unnamed reaction | NAD + H+ + Cis-Delta5-dodecenoyl-ACPs <=> NADH + Trans-D3-cis-D5-dodecenoyl-ACPs
25. rxn47308 | unnamed reaction | NAD + Cis-Delta7-tetradecenoyl-ACPs <=> NADH + Trans-D2-cis-D7-tetradecenoyl-ACPs

Classes: Unsaturated Fatty Acid Biosynthesis; Fatty Acid Biosynthesis; Fatty Acid and Lipid Biosynthesis

Contained in: superpathway of fatty acids biosynthesis (E. coli)

Contains: (5Z)-dodecenoate biosynthesis I; cis-vaccenate biosynthesis; palmitoleate biosynthesis I (from (5Z)-dodec-5-enoate)